Targets of DOA1
Saccharomyces cerevisiae S288C, Saccharomyces Genome Database

Regulator gene: YKL213C, Doa1p

Repressed targets (1):
- FZO1 (YBR179C), mitofusin: Western blot, replicative cell aging
